A compound

Properties
* Formula: C20H30O5
* Exact mass: 350.2093
* Mol weight: 350.45

Reactions
* Prostaglandin I2 + NADP+ <=> this compound + NADPH + H+ (R03520, EC 1.1.1.231)

Pathways
* Arachidonic acid metabolism (map00590)

Classification
* Lipids > FA  Fatty acyls > FA03 Eicosanoids > FA0301 Prostaglandins

This compound is (5Z,13E)-6,9alpha-Epoxy-11alpha-hydroxy-15-oxoprosta-5,13-dienoate.
KEGG compound C04835
Also called: 15-Keto-prostaglandin I2

Cross-references
* CAS: 100311-07-7
* PubChem: 7396
* ChEBI: 15556
* J-GLOBAL: J2.754.824E
